Type: protein
Organism: Homo sapiens

Targets:
[this protein] up-regulates the activity of GNA12 by binding. PMID 31160049
[this protein] up-regulates the activity of GNA14 by binding. PMID 31160049
[this protein] up-regulates the activity of GNA15 by binding. PMID 31160049
[this protein] up-regulates the activity of GNAI1 by binding. PMID 31160049
[this protein] up-regulates the activity of GNAI3 by binding. PMID 31160049
[this protein] up-regulates the activity of GNAL by binding. PMID 31160049
[this protein] up-regulates the activity of GNAO1 by binding. PMID 31160049
[this protein] up-regulates the activity of GNAS by binding. PMID 31160049

Regulator: F2RL2
Identifier: O00254
Protein name: Proteinase-activated receptor 3